IscR regulon
Alteromonadales bacterium TW-7, RegPrecise 3

Biological process: Iron-sulfur cluster biogenesis
Effector: Iron-sulfur cluster redox state
Regulator family: Rrf2
Regulator locus tag: ATW7_18135
Regulog: IscR - Alteromonadales
Regulator type: Transcription factor
Regulation mode: activator (repressor)
Size: 11 genes in 4 operons
Method: comparative genomics reconstruction; positions are relative to the first gene's start codon

Regulated operons:
Operon ydhD
  Site: ATTGTTGAGTATTTTACTCAAGTTT at -162 (score 5.7)
  ydhD (ATW7_06868): Probable monothiol glutaredoxin ydhD
Operon erpA
  Site: ATACTTGATTAAAACACTCGGGTAT at -62 (score 6.9)
  erpA (ATW7_10453): ErpA, essential respiratory protein A / probable iron binding protein from the HesB_IscA_SufA family
Operon nfuA-CPS_0221
  Site: GTATCCGAGTAATTTAGTCAGGTAT at -37 (score 6.2)
  nfuA (ATW7_17107): NfuA Fe-S protein maturation
  CPS_0221 (ATW7_17102): Conserved hypothetical protein
Operon iscR-iscS-iscU-iscA-hscB-hscA-fdx
  Sites: ATACTTGACTAAATTACTCAGGTAA at -187 (score 7.3); ATACTTGACCAAACAGGTCAGGTAT at -148 (score 6); ATACTTGACTAATTTACTCTGGTAA at -57 (score 7)
  iscR (ATW7_18135): Iron-sulfur cluster regulator IscR
  iscS (ATW7_18140): Cysteine desulfurase (EC 2.8.1.7), IscS subfamily
  iscU (ATW7_18145): Iron-sulfur cluster assembly scaffold protein IscU
  iscA (ATW7_18150): Iron binding protein IscA for iron-sulfur cluster assembly
  hscB (ATW7_18155): Chaperone protein HscB
  hscA (ATW7_18160): Chaperone protein HscA
  fdx (ATW7_18165): ferredoxin, 2Fe-2S type, ISC system
